adtrp1 (ZFIN:ZDB-GENE-050417-220)
GO-CAM causal activity model. Organism: Danio rerio.

Annotated activities:
- adtrp1 acts causally upstream of or within definitive hemopoiesis [mutant phenotype: PMID 28877957]
- adtrp1 acts causally upstream of or within hematopoietic stem cell differentiation [mutant phenotype: PMID 28877957]